Synechococcus elongatus PCC 7942: enzymatic reactions outside pathways, EC 2.6

Source: SynelCyc

Reactions:
- 2-oxoglutarate + N-succinyl-L,L-2,6-diaminopimelate <=> L-glutamate + N-succinyl-2-amino-6-ketopimelate (EC 2.6.1.17; SUCCINYLDIAMINOPIMTRANS-RXN)
   enzyme: N-acetylornithine aminotransferase, encoded by argD1 (SYNPCC7942_0034)
- L-phenylalanine + 2-oxoglutarate <=> 2-oxo-3-phenylpropanoate + L-glutamate (EC 2.6.1.1; RXN-10814)
   enzyme: aspartate aminotransferase, encoded by aspC (SYNPCC7942_2545)
- L-ornithine + a 2-oxo carboxylate <=> a proteinogenic amino acid + L-glutamate-5-semialdehyde (EC 2.6.1.13; ORNITHINE--OXO-ACID-AMINOTRANSFERASE-RXN)
   enzyme: acetylornithine aminotransferase, encoded by argD2 (SYNPCC7942_0943); located in cytosol
- N2-succinyl-L-ornithine + 2-oxoglutarate <=> L-glutamate + N2-succinyl-L-glutamate 5-semialdehyde (EC 2.6.1.81; SUCCORNTRANSAM-RXN)
   enzyme: succinylornithine aminotransferase, encoded by argD2 (SYNPCC7942_0943); located in cytosol
- L-2-aminoadipate + 2-oxoglutarate <=> L-glutamate + 2-oxoadipate (EC 2.6.1.39; 2-AMINOADIPATE-AMINOTRANSFERASE-RXN)
   enzyme: 2-aminoadipate-2-oxoglutarate aminotransferase, encoded by gntR (SYNPCC7942_1725); evidence: computational, PMID 15189570
- glyoxylate + L-serine <=> hydroxypyruvate + glycine (EC 2.6.1.45; SERINE--GLYOXYLATE-AMINOTRANSFERASE-RXN)
   enzyme: Serine--glyoxylate transaminase, encoded by sgaA (SYNPCC7942_0191)
- pyruvate + L-serine <=> L-alanine + hydroxypyruvate (EC 2.6.1.51; SERINE--PYRUVATE-AMINOTRANSFERASE-RXN)
   enzyme: serine:pyruvate aminotransferase, encoded by spt (SYNPCC7942_2160)
- L-aspartate + 2-oxoglutarate <=> L-glutamate + oxaloacetate (EC 2.6.1.1; RXN-13697)
   enzyme: aspartate aminotransferase, encoded by aspC (SYNPCC7942_2545)
- L-cysteate + 2-oxoglutarate <=> 3-sulfopyruvate + L-glutamate (EC 2.6.1.1; RXN-11737)
   enzyme: aspartate aminotransferase, encoded by aspC (SYNPCC7942_2545)
- an [amino-group carrier protein]-C-terminal-γ-(L-ornithyl)-L-glutamate + 2-oxoglutarate <=> L-glutamate + an [amino-group carrier protein]-C-terminal-γ-(L-glutamate 5-semialdehyde-2-yl)-L-glutamate (EC 2.6.1.11; RXN-15007)
   enzyme: acetylornithine aminotransferase, encoded by argD2 (SYNPCC7942_0943); located in cytosol
   enzyme: N-acetylornithine aminotransferase, encoded by argD1 (SYNPCC7942_0034)
- an [amino-group carrier protein]-C-terminal-[γ-(L-lysyl)-L-glutamate] + 2-oxoglutarate <=> an [amino-group carrier protein]-C-terminal-[N-(1-carboxy-5-oxopentyl)-L-glutamine] + L-glutamate (EC 2.6.1; RXN-5184)
   enzyme: N2-acetyl-α-aminoadipate semialdehyde transaminase, encoded by argD2 (SYNPCC7942_0943); located in cytosol; evidence: computational, PMID 15189570
